Automatic matches of the figure's words to Homo sapiens gene names (unchecked): EGF, EGFR, PTEN, MTOR

Caption: Epidermal growth factor receptor and its downstream signaling pathway. Binding of ligands such as epidermal growth factor (EGF) to Epidermal growth factor receptor (EGFR) activates downstream Ras/ERK and PI3K/Akt pathways and regulates various physiological processes. The anti-EGFR monoclonal antibodies (mAbs) cetuximab and panitumumab block the activation of these pathways.
Paper: Mechanisms of resistance to anti-epidermal growth factor receptor inhibitors in metastatic colorectal cancer. Vincenzo Sforza, et al. World J Gastroenterol. 2016 Jul 28;22(28):6345-6361. PMC4968117, Figure 1
Pathway figure: Epidermal growth factor receptor and its downstream signaling pathway
